MNXR132335: reaction in the MetaNetX namespace

Reaction: N-[(3R,4R,5S,6R)-5-[(2S,3R,4R,5S,6R)-3-Acetamido-5-[(2S,3R,4R,5S,6R)-3-acetamido-5-[(2S,3R,4R,5S,6R)-3-acetamido-5-[(2S,3R,4R,5S,6R)-3-acetamido-5-[(2S,3R,4R,5S,6R)-3-acetamido-4,5-dihydroxy-6-(hydroxymethyl)oxan-2-yl]oxy-4-hydroxy-6-(hydroxymethyl)oxan-2-yl]oxy-4-hydroxy-6-(hydroxymethyl)oxan-2-yl]oxy-4-hydroxy-6-(hydroxymethyl)oxan-2-yl]oxy-4-hydroxy-6-(hydroxymethyl)oxan-2-yl]oxy-2,4-dihydroxy-6-(hydroxymethyl)oxan-3-yl]acetamide + acetate = N-Acetylchitohexaose + H2O
Not balanced or not checked.
EC numbers: 3.5.1

The same reaction in each source database:
- SABIO-RK 13790: H2O + N-Acetylchitohexaose = Acetate + Chitohexaose
